Mitomycin
Cricetinae, Comparative Toxicogenomics Database, MeSH D016685

Mitomycin results in increased expression of mRNA:
- DDIT3 (PMID 19013231)
